Curated chemical-gene interactions, Comparative Toxicogenomics Database
Organism: Danio rerio

Effects on cell and tissue processes:
- the compound inhibits the reaction [Pentylenetetrazole affects locomotory behavior] (PMID 31811871)
- the compound inhibits the reaction [Picrotoxin affects locomotory behavior] (PMID 31811871)
- the compound inhibits the reaction [tetramethylenedisulfotetramine affects locomotory behavior] (PMID 31811871)

Compound: Pregnanolone (MeSH D011280)
